MNXR105838: Y+LAT2 Utilized transport

Reaction: Na(+) (MNXM27) [side 1] + L-glutamine (MNXM37) [side 1] + L-citrulline (MNXM732471) [side 2] = Na(+) (MNXM27) [side 2] + L-glutamine (MNXM37) [side 2] + L-citrulline (MNXM732471) [side 1]
Mass and charge balanced. Transport between compartments.
Compounds:
- Na(+) (MNXM27; chebi:29101), Na, charge 1, SMILES [Na+]
- L-glutamine (MNXM37; chebi:58359), C5H10N2O3, charge 0, SMILES NC(=O)CC[C@H]([NH3+])C(=O)[O-]
- L-citrulline (MNXM732471; chebi:57743), C6H13N3O3, charge 0, SMILES NC(=O)NCCC[C@H]([NH3+])C(=O)[O-]

The same reaction in each source database:
- BiGG r1926 (Y+LAT2 Utilized transport): L-Glutamine [cytosol] + Sodium [cytosol] + L-Citrulline [extracellular] = L-Citrulline [cytosol] + L-Glutamine [extracellular] + Sodium [extracellular]
